# T-box(Tyr) regulon

Organism: Lactobacillus casei ATCC 334
Source: RegPrecise 3
Regulator type: RNA regulatory element
Size: 1 genes in 1 operons
Method: comparative genomics reconstruction; positions are relative to the first gene's start codon

Regulated operons:
Operon tyrS
  Element: CATAAAGTCACCAGA... at -432 (score 76.7)
  tyrS (LSEI_2031): Tyrosyl-tRNA synthetase (EC 6.1.1.1) ## cluster 1

Biological process: Amino acid metabolism
Effector: Tyr-tRNA
Regulator family: RF00230
Regulog: T-box(Tyr) - Lactobacillaceae
